Alanine and Aspartate Metabolism in Plasmodium falciparum 3D7
Subsystem of iAM_Pf480, a genome-scale metabolic model of Plasmodium falciparum 3D7. It holds 2 reactions and 2 genes.
The model file names no subsystems; reactions are grouped by the subsystem or pathway that their identifiers have in BiGG, VMH, KEGG or MetaCyc, so a group may be only a fragment of its pathway.

reaction | equation | compartment | EC | gene rule | PMID
Asparagine synthase (glutamine-hydrolysing) | L-Aspartate + ATP + L-Glutamine + H2O => AMP + L-Asparagine + L-Glutamate + H+ + Diphosphate | cytosol | 6.3.5.4 | AS | -
Aspartate transaminase | 2-Oxoglutarate + L-Aspartate <=> L-Glutamate + Oxaloacetate | cytosol | 2.6.1.1 | AspAT | -